Valine, leucine and isoleucine degradation in an organism that the file does not name
Subsystem of Published model iCB925, a genome-scale metabolic model of an organism that the file does not name. It holds 2 reactions and 3 genes.
The model file names no subsystems; reactions are grouped by the subsystem or pathway that their identifiers have in BiGG, VMH, KEGG or MetaCyc, so a group may be only a fragment of its pathway.

1. 3-hydroxyacyl-CoA dehydratase (3-hydroxyisobutyryl-CoA) (mitochondria), EC 4.2.1.17
   2mp2coa + h2o ⇌ 3hibutcoa  (cytoplasm)
   Genes: Cbei_2230 or Cbei_2231

2. 2-oxoisovalerate dehydrogenase (acylating; 3-methyl-2-oxopentanoate), EC 1.2.1, 1.2.1.25
   3mop + coa + nad → 2mbcoa + co2 + nadh  (cytoplasm)
   Genes: Cbei_0546